# Nfasc
Organism: Mus musculus
Protein name: Neurofascin

Receptors in cell-cell communication lists:
- Cntn1 (Contactin-1): listed by Baccin 2020, NicheNet v1; membrane ligand; curators' verdict: correct
- Cntn1+Cntnap1: listed by CellChatDB v2, LIANA mouse consensus; CNTN signalling; cell-cell contact; KEGG: mmu04514
- Cntnap1 (Contactin-associated protein 1): listed by ConnectomeDB2025, NicheNet v1; inferred from the human pair; PMID 31501903
- Nrcam (Neuronal cell adhesion molecule): listed by ConnectomeDB2025, NicheNet v1; inferred from the human pair; predicted; PMID 8922386, 9321706
- Mpz (Myelin protein P0): listed by NicheNet v1; predicted